MYBL2: innate immunity interactions
Curated in InnateDB. Organism: Homo sapiens.

PLA2G4A physically associates with MYBL2 (physical association). anti bait coimmunoprecipitation, macrophage, PMID 14769798
PLA2G4A physically associates with MYBL2 (physical association). anti tag coimmunoprecipitation, epithelial cell, embryonic kidney cell line, PMID 14769798